Enzyme: Mapk3
Species: Rattus norvegicus
Database: iPTMnet
Note: the organism is that of the substrates

Substrates (phosphorylation sites) (2):
- Rps6kb1 (ribosomal protein S6 kinase B1): S441 (SIGNOR); T444 (SIGNOR); PMID 15774499
- Stmn2 (stathmin 2): S62 (SIGNOR); S73 (SIGNOR); PMID 9525956
